Drug: Teneligliptin hydrobromide hydrate (JAN)
KEGG drug D09756

[Properties]
  Formula: (C22H30N6OS)2. 5HBr. xH2O

[Efficacy]
  Antidiabetic, Dipeptidyl peptidase-4 (DPP-4) inhibitor

[Diseases]
  Type 2 diabetes mellitus

[Targets]
  DPP4 (CD26)

[Pathways of the targets]
  Protein digestion and absorption (hsa04974)

[Metabolism]
  Enzyme: CYP3A4, FMO1, FMO3

[Interactions]
  CYP inhibition: CYP2D6, CYP3A4, FMO

[Class]
  Antidiabetic agent
  DG02044  Hypoglycemic agent
  DG01601  DPP-4 inhibitor
  Metabolizing enzyme substrate
  DG01633  CYP3A/CYP3A4 substrate
  DG02913  CYP3A4 substrate
  DG03306  FMO substrate
  DG03191  FMO1 substrate
  DG02950  FMO3 substrate
  Metabolizing enzyme inhibitor
  DG01645  CYP2D6 inhibitor
  DG02852  CYP3A/CYP3A4 inhibitor
  DG01522  CYP3A4 inhibitor
  DG02951  FMO inhibitor

[Classification]
  Anatomical Therapeutic Chemical (ATC) classification > A ALIMENTARY TRACT AND METABOLISM > A10 DRUGS USED IN DIABETES > A10B BLOOD GLUCOSE LOWERING DRUGS, EXCL. INSULINS > A10BH Dipeptidyl peptidase 4 (DPP-4) inhibitors > A10BH08 Teneligliptin
  Therapeutic category of drugs in Japan > 3  Agents affecting metabolism > 39  Other agents affecting metabolism > 396  Antidiabetic agents > 3969  Others
  Drug groups > Antidiabetic agent > DG02044  Hypoglycemic agent > DG01601  DPP-4 inhibitor > DG01283  Teneligliptin
  Drug groups > Metabolizing enzyme substrate > DG01633  CYP3A/CYP3A4 substrate > DG02913  CYP3A4 substrate > DG01283  Teneligliptin
  Drug groups > Metabolizing enzyme substrate > DG03306  FMO substrate > DG03191  FMO1 substrate > DG01283  Teneligliptin
  Drug groups > Metabolizing enzyme substrate > DG03306  FMO substrate > DG02950  FMO3 substrate > DG01283  Teneligliptin
  Drug groups > Metabolizing enzyme inhibitor > DG01645  CYP2D6 inhibitor > DG01283  Teneligliptin
  Drug groups > Metabolizing enzyme inhibitor > DG02852  CYP3A/CYP3A4 inhibitor > DG01522  CYP3A4 inhibitor > DG01283  Teneligliptin
  Drug groups > Metabolizing enzyme inhibitor > DG02951  FMO inhibitor > DG01283  Teneligliptin
  Target-based classification of drugs > Peptidases and inhibitors > Serine peptidases > Prolyl oligopeptidase family > DPP4 (CD26)
  New drug approvals in Japan [br08318.html] > Drugs with new active ingredients
  New drug approvals in the USA, Europe and Japan [br08328.html] > Approval dates by FDA, EMA and PMDA
  Drug metabolizing enzymes and transporters [br08309.html] > Drug metabolizing enzymes

[Comment]
  Therapeutic category: 3969
  ATC code: A10BH08
  Chemical structure group: DG01283
  Product (DG01283): D09756<JP>
  Product (mixture): D10897<JP>

[Cross-references]
  CAS: 1572583-29-9
  PubChem: 124490496
  LigandBox: D09756
